Functional roles, each with the reactions it catalyses.

Aspartate aminotransferase (EC 2.6.1.1)
  rxn00260: 2-Oxoglutarate + L-Aspartate <=> L-Glutamate + Oxaloacetate
  rxn00527: 2-Oxoglutarate + L-Tyrosine <=> L-Glutamate + p-hydroxyphenylpyruvate
  rxn02339: 2-Oxoglutarate + 4-Hydroxy-L-glutamate <=> L-Glutamate + 4-Hydroxy-2-oxoglutarate
Aspartokinase (EC 2.7.2.4)
  rxn00337: ATP + L-Aspartate <=> ADP + 4-Phospho-L-aspartate
Aspartate-semialdehyde dehydrogenase (EC 1.2.1.11)
  rxn01643: NADP + Phosphate + L-Aspartate4-semialdehyde <=> NADPH + H+ + 4-Phospho-L-aspartate
2,3-bisphosphoglycerate-independent phosphoglycerate mutase, archaeal type (EC 5.4.2.1)
  rxn01106: 2-Phospho-D-glycerate <=> 3-Phosphoglycerate
Homoserine kinase (EC 2.7.1.39)
  rxn01300: ATP + L-Homoserine <=> ADP + H+ + O-Phospho-L-homoserine
Threonine synthase (EC 4.2.3.1)
  rxn01069: H2O + O-Phospho-L-homoserine => Phosphate + L-Threonine
  rxn03446: H2O + 4-(Phosphonooxy)-threonine => Phosphate + 4-Hydroxy-L-threonine
Homoserine dehydrogenase (EC 1.1.1.3)
  rxn01301: NAD + L-Homoserine <=> NADH + H+ + L-Aspartate4-semialdehyde
  rxn01302: NADP + L-Homoserine <=> NADPH + H+ + L-Aspartate4-semialdehyde

These steps belong to the SEED subsystem Threonine and Homoserine Biosynthesis.
Class: Amino Acids and Derivatives > Lysine, threonine, methionine, and cysteine